# outer membrane lipoprotein DolP
KEGG ortholog K28369
Symbol: dolP

## Functional classification
  KEGG Orthology (KO) > Brite Hierarchies > Protein families: signaling and cellular processes > Transporters
  Transporters > Other transporters > Accessory factors involved in transport

## Genes in model organisms
  Escherichia coli K-12 MG1655: dolP
  Pseudomonas aeruginosa PAO1: PA4426

## Cross-references
  COG: COG2823
  TC: 8.A.213.1

## References
  Bryant JA et al. Structure of dual BON-domain protein DolP identifies phospholipid binding as a new mechanism for protein localisation. Elife 9:62614 (2020) doi:10.7554/eLife.62614
